Possible Homo sapiens genes, matched automatically to the figure's text: PRL, AKT1, MTOR, CCND1, FAS, SCD

Caption: GSK3β and phospho-GSK3β regulate milk synthesis and DCMEC proliferation via the mTOR/S6K1 signaling pathway. GSK3β inhibits the mTOR/S6K1 signaling pathway involved in milk protein and fat synthesis, as well as the proliferation of DCMECs. The direct inhibition of GSK3β by LiCl can down-regulate GSK3β expression and promote GSK3β phosphorylation to activate the mTOR/S6K1 signaling pathway. GSK3β downregulates cyclin D1 and inhibits cell growth via the mTOR/S6K1 pathway. Upregulated expression of lipogenic genes including ACC, SCD, and FAS through activation of SREBP1 is required for efficient induction of lipogenesis by the mTOR/S6K1 pathway. Rapamycin represses the mTOR/S6K1 pathway involved in milk synthesis and cell proliferation and reverses the effect of p-GSK3β.
Paper: GSK3β Regulates Milk Synthesis in and Proliferation of Dairy Cow Mammary Epithelial Cells via the mTOR/S6K1 Signaling Pathway. Xia Zhang, et al. Molecules. 2014 Jul;19(7):9435-9452. PMC6271057, F5
Pathway figure: GSK3B and phospho-GSK3B regulate milk synthesis and DCMEC proliferation via the mTOR/S6K1 signaling pathway
